# lactose synthase
EC 2.4.1.22
Class: Transferases > Glycosyltransferases > Hexosyltransferases
Systematic name: UDP-alpha-D-galactose:D-glucose 4-beta-D-galactosyltransferase
Also called: UDP-galactose---glucose galactosyltransferase; N-acetyllactosamine synthase; uridine diphosphogalactose-glucose galactosyltransferase; lactose synthetase; UDP-galactose:D-glucose 4-beta-D-galactotransferase; UDP-galactose:D-glucose 4-beta-D-galactosyltransferase

## Reaction
  UDP-alpha-D-galactose + D-glucose = UDP + lactose

## Reactions in KEGG
  UDP-D-galactose + D-Glucose <=> Lactose + UDP (R06067)
  UDP-alpha-D-galactose + D-Glucose <=> UDP + Lactose (R00503)

## Substrates
  UDP-alpha-D-galactose; D-glucose

## Products
  UDP; lactose

## Pathways
  Galactose metabolism (map00052)
  Metabolic pathways (map01100)

## Comment
  The enzyme is a complex of two proteins, A and B. In the absence of the B protein (alpha-lactalbumin), the enzyme catalyses the transfer of galactose from UDP-alpha-D-galactose to N-acetylglucosamine (EC 2.4.1.90 N-acetyllactosamine synthase).

## Orthologs
  beta-1,4-galactosyltransferase 1 (B4GALT1, K07966): human B4GALT1
  alpha-lactalbumin (LALBA, K00704): human LALBA
  beta-1,4-galactosyltransferase 2 (B4GALT2, K07967): human B4GALT2

## History
  EC 2.4.1.22 created 1965

## References
  Fitzgerald DK et al. Alpha-lactalbumin and the lactose synthetase reaction. J Biol Chem 245:2103-8 (1970) PMID:5440844
  Hill RL and Brew K. Lactose synthetase. Adv Enzymol Relat Areas Mol Biol 43:411-90 (1975) PMID:812340
  WATKINS WM and HASSID WZ. The synthesis of lactose by particulate enzyme preparations from guinea pig and bovine mammary glands. J Biol Chem 237:1432-40 (1962) PMID:14005251
